Fatty acid synthesis in Homo sapiens (part 1 of 2)
Subsystem of Recon3D, a genome-scale metabolic model of Homo sapiens. It holds 239 reactions and 61 genes.

reaction | equation | compartment | EC | gene rule | PMID
DESAT18_10: Fatty acyl-CoA desaturase (n-C18:2CoA -> n-C18:3CoA) | H+ + Alpha-Linolenoyl-CoA + NADH + O2 => 2 H2O + NAD+ + Stearidonyl coenzyme A | cytosol | - | FADS2 | -
FAEL184: Fatty-acyl-CoA elongation (n-C20:4CoA) | 5 H+ + Malonyl CoA + 4 NADPH + O2 + Stearidonyl coenzyme A => CO2 + CoA + Eicosatetranoyl coenzyme A + 3 H2O + 4 NADP+ | cytosol | - | ELOVL4 or ELOVL6 or ELOVL5 or ELOVL2 | -
DESAT20_2: Fatty acyl-CoA desaturase (n-C20:4CoA -> n-C20:5CoA) | Eicosatetranoyl coenzyme A + H+ + NADH + O2 => 2 H2O + NAD+ + Timnodonyl coenzyme A | cytosol | - | FADS1 | -
FAEL205: Fatty-acyl-CoA elongation (n-C20:5CoA) | 5 H+ + Malonyl CoA + 4 NADPH + O2 + Timnodonyl coenzyme A => Clupanodonyl CoA + CO2 + CoA + 3 H2O + 4 NADP+ | cytosol | - | ELOVL4 or ELOVL6 or ELOVL5 or ELOVL2 | -
HMR_2495: HMR 2495 | Clupanodonyl CoA + H+ + NADPH + O2 => Cervonyl coenzyme A + 2 H2O + NADP+ | cytosol | - | - | -
HMR_2484: HMR 2484 | Eicosatetranoyl coenzyme A + H+ + NADPH + O2 => 2 H2O + NADP+ + Timnodonyl coenzyme A | cytosol | - | FADS2 or FADS1 or FADS3 | -
DESAT22_2p: Fatty acyl-CoA desaturase (n-C22:5CoA -> n-C22:6CoA) | Clupanodonyl CoA + H+ + NADH + O2 => Cervonyl coenzyme A + 2 H2O + NAD+ | peroxisome/glyoxysome | - | - | -
DESAT24_1: Fatty acyl-CoA desaturase (n-C24:5CoA -> n-C24:6CoA) | H+ + NADH + O2 + Tetracosapentaenoyl coenzyme A, n-3 => 2 H2O + NAD+ + Tetracosahexaenoyl coenzyme A | cytosol | - | FADS2 | -
KAS8: B-ketoacyl synthetase (palmitate, n-C16:0) | Acetyl-CoA + 20 H+ + 7 Malonyl CoA + 14 NADPH => 7 CO2 + 8 CoA + 6 H2O + Hexadecanoate (n-C16:0) + 14 NADP+ | cytosol | 2.3.1.85, 2.3.1.41 | FASN or ((FASN and ELOVL6) and ELOVL5 and ELOVL2) | -
FAS180: Fatty acid synthase  n C180 | 3 H+ + Hexadecanoate (n-C16:0) + Malonyl CoA + 2 NADPH => CO2 + CoA + H2O + 2 NADP+ + Octadecanoate (n-C18:0) | cytosol | 2.3.1.85 | - | -
FACOAE180: Fatty-acid-CoA thioesterase (octadecanoate) | H2O + Stearoyl-CoA (n-C18:0CoA) <=> CoA + H+ + Octadecanoate (n-C18:0) | cytosol | 3.1.2.2 | ACOT6 or ACOT1 or BAAT | -
RE0569E: RE0569 | Arachidyl coenzyme A + H+ + Malonyl CoA => 3-oxodocosanoyl-CoA(4-) + CO2 + CoA | extracellular space | - | LOXL2 | -
HMR_0168: Butyrate Coenzyme A Ligase | ATP + Caproic Acid + CoA => AMP + Hexanoyl-CoA (n-C6:0CoA) + Diphosphate | cytosol | - | ACSM3 or ACSM2B or ACSM1 or ACSM5 or ACSM2A or ACSM4 | -
HMR_0180: Butyrate Coenzyme A Ligase | ATP + CoA + Decanoate (n-C10:0) => AMP + Decanoyl-CoA (n-C10:0CoA) + Diphosphate | cytosol | - | ACSM3 or ACSM2B or ACSM1 or ACSM5 or ACSM2A or ACSM4 | -
FAS120COA: Fatty acyl CoA synthase  n C120CoA | Decanoyl-CoA (n-C10:0CoA) + 3 H+ + Malonyl CoA + 2 NADPH => CO2 + CoA + Dodecanoyl-CoA (n-C12:0CoA) + H2O + 2 NADP+ | cytosol | 2.3.1.86 | FASN or ((FASN and ELOVL6) and ELOVL5 and ELOVL2) | -
FAS140COA: Fatty acyl CoA synthase  n C140CoA | Dodecanoyl-CoA (n-C12:0CoA) + 3 H+ + Malonyl CoA + 2 NADPH => CO2 + CoA + H2O + 2 NADP+ + Tetradecanoyl-CoA (n-C14:0CoA) | cytosol | 2.3.1.86 | FASN or ((FASN and ELOVL6) and ELOVL5 and ELOVL2) | -
FAS160COA: Fatty acyl CoA synthase  n C160CoA | 3 H+ + Malonyl CoA + 2 NADPH + Tetradecanoyl-CoA (n-C14:0CoA) => CO2 + CoA + H2O + 2 NADP+ + Palmitoyl-CoA (n-C16:0CoA) | cytosol | 2.3.1.86 | FASN or ((FASN and ELOVL6) and ELOVL5 and ELOVL2) | -
DESAT16: Palmitoyl CoA desaturase  n C160CoA   n C161CoA | H+ + NADPH + O2 + Palmitoyl-CoA (n-C16:0CoA) => 2 H2O + Hexadecenoyl-CoA (n-C16:1CoA) + NADP+ | cytosol | 1.14.19.1 | SCD or SCD5 | -
RE3241C: RE3241 | H+ + Hexadecenoyl-CoA (n-C16:1CoA) + Malonyl CoA => 3-oxo-cis-9-octadecenoyl-CoA + CO2 + CoA | cytosol | - | ELOVL4 or ELOVL6 or ELOVL5 or ELOVL2 | -
RE3242C: RE3242 | 3-oxo-cis-9-octadecenoyl-CoA + H+ + NADPH <=> 3(S)-hydroxy-cis-9-octadecenoyl-CoA + NADP+ | cytosol | - | - | -
RE3243C: RE3243 | 3(S)-hydroxy-cis-9-octadecenoyl-CoA <=> Trans,cis-2,9-octadecadienoyl-CoA + H2O | cytosol | - | - | -
RE3244C: RE3244 | Trans,cis-2,9-octadecadienoyl-CoA + H+ + NADPH <=> NADP+ + Octadecenoyl-CoA (n-C18:1CoA) | cytosol | - | - | -
DESAT18_6: Fatty acyl-CoA desaturase (n-C18:1CoA -> n-C18:2CoA) | H+ + NADH + O2 + Octadecenoyl-CoA (n-C18:1CoA) => 2 H2O + Linoelaidyl coenzyme A + NAD+ | cytosol | - | FADS2 | -
HMR_2361: Very-Long-Chain 3-Oxoacyl Coenzyme A Synthase | H+ + Linoelaidyl coenzyme A + Malonyl CoA => 3-Oxo-Eicosadienoyl Coenzyme A + CO2 + CoA | cytosol | - | ELOVL5 or ELOVL1 or ELOVL4 or ELOVL3 or ELOVL7 or ELOVL6 or ELOVL2 | -
HMR_2362: Very-Long-Chain 3-Oxoacyl Coenzyme A Reductase | 3-Oxo-Eicosadienoyl Coenzyme A + H+ + NADPH => 3(S)-Hydroxy-3-Oxo-Eicosadienoyl Coenzyme A + NADP+ | cytosol | - | HSD17B12 | -
HMR_2363: Very-Long-Chain (3R)-3-Hydroxyacyl Coenzyme A Dehydratase | 3(S)-Hydroxy-3-Oxo-Eicosadienoyl Coenzyme A => Trans,Cis-2,8,11-Eicosatrienoyl Coenzyme A + H2O | cytosol | - | HACD3 or HIGD2A or HACD1 or HACD4 or HACD2 | -
HMR_2364: Very-Long-Chain Enoyl Coenzyme A Reductase | Trans,Cis-2,8,11-Eicosatrienoyl Coenzyme A + H+ + NADPH => 8Z,11Z-Eicosadienoyl Coenzyme A + NADP+ | cytosol | - | TECR or TECRL | -
HMR_2365: HMR 2365 | 8Z,11Z-Eicosadienoyl Coenzyme A + H+ + NADPH + O2 => 5Z,8Z,11Z-Eicosatrienoyl Coenzyme A + 2 H2O + NADP+ | cytosol | - | FADS2 or FADS1 or FADS3 | -
RE3224C: RE3224 | H+ + Malonyl CoA + Octadecenoyl-CoA (n-C18:1CoA) => 3-oxo-11-cis-eicosenoyl-CoA + CO2 + CoA | cytosol | - | ELOVL4 or ELOVL6 or ELOVL5 or ELOVL2 | -
RE3227C: RE3227 | 3-oxo-11-cis-eicosenoyl-CoA + H+ + NADPH <=> 3(S)-hydroxy-11-cis-eicosenoyl-CoA + NADP+ | cytosol | - | - | -
RE3228C: RE3228 | 3(S)-hydroxy-11-cis-eicosenoyl-CoA <=> Trans,cis-2,11-eicosadienoyl-CoA + H2O | cytosol | - | - | -
RE3229C: RE3229 | Trans,cis-2,11-eicosadienoyl-CoA + H+ + NADPH <=> 11-cis-eicosenoyl-CoA + NADP+ | cytosol | - | - | -
RE3225C: RE3225 | 11-cis-eicosenoyl-CoA + H+ + Malonyl CoA => 3-oxo-13cis-docosenoyl-CoA + CO2 + CoA | cytosol | - | ELOVL4 or ELOVL6 or ELOVL5 or ELOVL2 | -
RE3230C: RE3230 | 3-oxo-13cis-docosenoyl-CoA + H+ + NADPH <=> 3(S)-hydroxy-13cis-docosenoyl-CoA + NADP+ | cytosol | - | - | -
RE3231C: RE3231 | 3(S)-hydroxy-13cis-docosenoyl-CoA <=> Trans,cis-2,13-docosadienoyl-CoA + H2O | cytosol | - | - | -
RE3232C: RE3232 | Trans,cis-2,13-docosadienoyl-CoA + H+ + NADPH <=> Cis-13-docosenoyl-CoA + NADP+ | cytosol | - | - | -
RE3226C: RE3226 | Cis-13-docosenoyl-CoA + H+ + Malonyl CoA => 3-oxo-cis-15-tetracosaenoyl-CoA + CO2 + CoA | cytosol | - | ELOVL4 or ELOVL6 or ELOVL5 or ELOVL2 | -
RE3234C: RE3234 | 3-oxo-cis-15-tetracosaenoyl-CoA + H+ + NADPH <=> 3(S)-hydroxy-cis-15-tetracosaenoyl-CoA + NADP+ | cytosol | - | - | -
RE3235C: RE3235 | 3(S)-hydroxy-cis-15-tetracosaenoyl-CoA <=> Trans,cis-2,15-tetracosadienoyl-CoA + H2O | cytosol | - | - | -
RE3236C: RE3236 | Trans,cis-2,15-tetracosadienoyl-CoA + H+ + NADPH <=> NADP+ + Nervonyl coenzyme A | cytosol | - | - | -
RE3237C: RE3237 | H2O + Nervonyl coenzyme A <=> CoA + H+ + Nervonic acid | cytosol | - | - | -
HMR_2332: Very-Long-Chain 3-Oxoacyl Coenzyme A Synthase | H+ + Malonyl CoA + Nervonyl coenzyme A => 3-Oxo-Hexacosenoyl Coenzyme A + CO2 + CoA | cytosol | - | ELOVL5 or ELOVL1 or ELOVL4 or ELOVL3 or ELOVL7 or ELOVL6 or ELOVL2 | -
HMR_2334: Very-Long-Chain 3-Oxoacyl Coenzyme A Reductase | 3-Oxo-Hexacosenoyl Coenzyme A + H+ + NADPH => 3(S)-Hydroxy-Hexacosenoyl Coenzyme A + NADP+ | cytosol | - | HSD17B12 | -
HMR_2336: Very-Long-Chain (3R)-3-Hydroxyacyl Coenzyme A Dehydratase | 3(S)-Hydroxy-Hexacosenoyl Coenzyme A => Trans,Cis-2,17-Hexacosadienoyl Coenzyme A + H2O | cytosol | - | HACD3 or HIGD2A or HACD1 or HACD4 or HACD2 | -
HMR_2338: Very-Long-Chain Enoyl Coenzyme A Reductase | Trans,Cis-2,17-Hexacosadienoyl Coenzyme A + H+ + NADPH => 17Z-Hexacosenoyl Coenzyme A + NADP+ | cytosol | - | TECR or TECRL | -
RE3239C: RE3239 | Cis-13-docosenoyl-CoA + H2O <=> CoA + 13Z)-13-docosenoic acid + H+ | cytosol | - | - | -
HMR_0319: Long-Chain-Fatty-Acid Coenzyme A Ligase | ATP + CoA + 13Z)-13-docosenoic acid => Cis-13-docosenoyl-CoA + AMP + Diphosphate | cytosol | - | ACSL4 or ACSBG1 or ACSL3 or ACSBG2 or SLC27A2 or ACSL1 or ACSL6 or ACSL5 | -
RE3238C: RE3238 | 11-cis-eicosenoyl-CoA + H2O <=> 11-cis-eicosenoate + CoA + H+ | cytosol | - | - | -
HMR_0293: Long-Chain-Fatty-Acid Coenzyme A Ligase | 11-cis-eicosenoate + ATP + CoA => 11-cis-eicosenoyl-CoA + AMP + Diphosphate | cytosol | - | ACSL4 or ACSBG1 or ACSL3 or ACSBG2 or SLC27A2 or ACSL1 or ACSL6 or ACSL5 | -
HMR_2359: HMR 2359 | H+ + NADPH + O2 + Octadecenoyl-CoA (n-C18:1CoA) => 2 H2O + Linoelaidyl coenzyme A + NADP+ | cytosol | - | FADS2 or FADS1 or FADS3 | -
FACOAE181: Fatty-acid-CoA thioesterase (octadecenoate) | H2O + Octadecenoyl-CoA (n-C18:1CoA) <=> CoA + H+ + Octadecenoate (n-C18:1) | cytosol | - | - | -
HMR_2287: Stearoyl Coenzyme A 9-Desaturase | H+ + NADPH + O2 + Palmitoyl-CoA (n-C16:0CoA) => 7Z-Hexadecenoyl Coenzyme A + 2 H2O + NADP+ | cytosol | - | SCD or SCD5 | -
DESAT16_2: Palmitoyl-CoA desaturase (n-C16:0CoA -> n-C16:1CoA) | H+ + NADH + O2 + Palmitoyl-CoA (n-C16:0CoA) => 2 H2O + Hexadecenoyl-CoA (n-C16:1CoA) + NAD+ | cytosol | - | SCD | -
FAS180COA: Fatty acyl CoA synthase  n C180CoA | 3 H+ + Malonyl CoA + 2 NADPH + Palmitoyl-CoA (n-C16:0CoA) => CO2 + CoA + H2O + 2 NADP+ + Stearoyl-CoA (n-C18:0CoA) | cytosol | 2.3.1.86 | FASN or ((FASN and ELOVL6) and ELOVL5 and ELOVL2) | -
DESAT18: Stearoyl CoA desaturase  n C180CoA   n C181CoA | H+ + NADPH + O2 + Stearoyl-CoA (n-C18:0CoA) => 2 H2O + NADP+ + Octadecenoyl-CoA (n-C18:1CoA) | cytosol | 1.14.19.1 | SCD or SCD5 or FADS6 | -
HMR_2296: Stearoyl Coenzyme A 9-Desaturase | H+ + NADPH + O2 + Stearoyl-CoA (n-C18:0CoA) => 7Z-Octadecenoyl Coenzyme A + 2 H2O + NADP+ | cytosol | - | SCD or SCD5 | -
HMR_2347: Very-Long-Chain 3-Oxoacyl Coenzyme A Synthase | 7Z-Octadecenoyl Coenzyme A + H+ + Malonyl CoA => 3-Oxo-9-Cis-Eicosenoyl Coenzyme A + CO2 + CoA | cytosol | - | ELOVL5 or ELOVL1 or ELOVL4 or ELOVL3 or ELOVL7 or ELOVL6 or ELOVL2 | -
HMR_2348: Very-Long-Chain 3-Oxoacyl Coenzyme A Reductase | 3-Oxo-9-Cis-Eicosenoyl Coenzyme A + H+ + NADPH => 3(S)-Hydroxy-9-Cis-Eicosenoyl Coenzyme A + NADP+ | cytosol | - | HSD17B12 | -
HMR_2349: Very-Long-Chain (3R)-3-Hydroxyacyl Coenzyme A Dehydratase | 3(S)-Hydroxy-9-Cis-Eicosenoyl Coenzyme A => Trans,Cis-2,9-Eicosadienoyl Coenzyme A + H2O | cytosol | - | HACD3 or HIGD2A or HACD1 or HACD4 or HACD2 | -
HMR_2350: Very-Long-Chain Enoyl Coenzyme A Reductase | Trans,Cis-2,9-Eicosadienoyl Coenzyme A + H+ + NADPH => 9Z-Eicosenoyl Coenzyme A + NADP+ | cytosol | - | TECR or TECRL | -
HMR_2353: Very-Long-Chain 3-Oxoacyl Coenzyme A Synthase | 9Z-Eicosenoyl Coenzyme A + H+ + Malonyl CoA => 3-Oxo-11Cis-Docosenoyl Coenzyme A + CO2 + CoA | cytosol | - | ELOVL5 or ELOVL1 or ELOVL4 or ELOVL3 or ELOVL7 or ELOVL6 or ELOVL2 | -
HMR_2354: Very-Long-Chain 3-Oxoacyl Coenzyme A Reductase | 3-Oxo-11Cis-Docosenoyl Coenzyme A + H+ + NADPH => 3(S)-Hydroxy-11Cis-Docosenoyl Coenzyme A + NADP+ | cytosol | - | HSD17B12 | -
HMR_2355: Very-Long-Chain (3R)-3-Hydroxyacyl Coenzyme A Dehydratase | 3(S)-Hydroxy-11Cis-Docosenoyl Coenzyme A => Trans,Cis-2,11-Docosadienoyl Coenzyme A + H2O | cytosol | - | HACD3 or HIGD2A or HACD1 or HACD4 or HACD2 | -
HMR_2356: Very-Long-Chain Enoyl Coenzyme A Reductase | Trans,Cis-2,11-Docosadienoyl Coenzyme A + H+ + NADPH => 11Z-Docosenoyl Coenzyme A + NADP+ | cytosol | - | TECR or TECRL | -
DESAT18_3: Stearoyl-CoA desaturase (n-C18:0CoA -> n-C18:1CoA) | H+ + NADH + O2 + Stearoyl-CoA (n-C18:0CoA) => 2 H2O + NAD+ + Octadecenoyl-CoA (n-C18:1CoA) | cytosol | - | SCD | -
DESAT18_11: Stearoyl Coenzyme A Desaturase (N-C18:0CoA -> N-C18:1CoA) | H+ + NADH + O2 + Stearoyl-CoA (n-C18:0CoA) => 2 H2O + NAD+ + 11-Octadecenoyl Coenzyme A | cytosol | - | SCD | -
DESAT18_12: Fatty Acyl Coenzyme A Desaturase (N-C18:1CoA -> N-C18:2CoA) | H+ + NADH + O2 + 11-Octadecenoyl Coenzyme A => 2 H2O + Linoelaidyl coenzyme A + NAD+ | cytosol | - | FADS2 | -
DESAT18_5: Stearoyl-CoA desaturase (n-C18:0CoA -> n-C18:1CoA) | H+ + NADH + O2 + Stearoyl-CoA (n-C18:0CoA) => 2 H2O + NAD+ + Trans-Octadec-2-enoyl-CoA | cytosol | - | SCD | -
DESAT18_8: Fatty acyl-CoA desaturase (n-C18:1CoA -> n-C18:2CoA) | H+ + NADH + O2 + Trans-Octadec-2-enoyl-CoA => 2 H2O + Linoelaidyl coenzyme A + NAD+ | cytosol | - | FADS2 | -
ECOAR: Trans-2-enoyl-CoA reductase (18:0) (NADPH) | H+ + NADPH + Trans-Octadec-2-enoyl-CoA <=> NADP+ + Stearoyl-CoA (n-C18:0CoA) | cytosol | 1.3.1.38, 1.3.1.93 | - | -
HMR_2292: Stearoyl Coenzyme A 9-Desaturase | H+ + NADPH + O2 + Stearoyl-CoA (n-C18:0CoA) => 13Z-Octadecenoyl Coenzyme A + 2 H2O + NADP+ | cytosol | - | SCD or SCD5 | -
HMR_2293: Stearoyl Coenzyme A 9-Desaturase | H+ + NADPH + O2 + Stearoyl-CoA (n-C18:0CoA) => 2 H2O + NADP+ + Vaccenyl coenzyme A | cytosol | - | SCD or SCD5 | -
HMR_2342: Very-Long-Chain 3-Oxoacyl Coenzyme A Synthase | H+ + Malonyl CoA + Vaccenyl coenzyme A => 3-Oxo-13-Cis-Eicosenoyl Coenzyme A + CO2 + CoA | cytosol | - | ELOVL5 or ELOVL1 or ELOVL4 or ELOVL3 or ELOVL7 or ELOVL6 or ELOVL2 | -
HMR_2343: Very-Long-Chain 3-Oxoacyl Coenzyme A Reductase | 3-Oxo-13-Cis-Eicosenoyl Coenzyme A + H+ + NADPH => 3(S)-Hydroxy-13-Cis-Eicosenoyl Coenzyme A + NADP+ | cytosol | - | HSD17B12 | -
HMR_2344: Very-Long-Chain (3R)-3-Hydroxyacyl Coenzyme A Dehydratase | 3(S)-Hydroxy-13-Cis-Eicosenoyl Coenzyme A => Trans,Cis-2,13-Eicosadienoyl Coenzyme A + H2O | cytosol | - | HACD3 or HIGD2A or HACD1 or HACD4 or HACD2 | -
HMR_2345: Very-Long-Chain Enoyl Coenzyme A Reductase | Trans,Cis-2,13-Eicosadienoyl Coenzyme A + H+ + NADPH => 13Z-Eicosenoyl Coenzyme A + NADP+ | cytosol | - | TECR or TECRL | -
HMR_2295: Stearoyl Coenzyme A 9-Desaturase | H+ + NADPH + O2 + Stearoyl-CoA (n-C18:0CoA) => 9E-Octadecenoic Acid + 2 H2O + NADP+ | cytosol | - | SCD or SCD5 | -
RE0565C: RE0565 | H+ + Malonyl CoA + Stearoyl-CoA (n-C18:0CoA) => 3-oxoicosanoyl-CoA(4-) + CO2 + CoA | cytosol | 2.3.1.199 | ELOVL4 or ELOVL6 or ELOVL5 or ELOVL2 | -
RE0566C: RE0566 | 3-oxoicosanoyl-CoA(4-) + H+ + NADPH <=> 3-hydroxyeicosanoyl-CoA (4-) + NADP+ | cytosol | - | - | -
RE0567C: RE0567 | 3-hydroxyeicosanoyl-CoA (4-) <=> Trans-eicos-2-enoyl-CoA + H2O | cytosol | - | - | -
RE0568C: RE0568 | Trans-eicos-2-enoyl-CoA + H+ + NADPH <=> Arachidyl coenzyme A + NADP+ | cytosol | - | RPL14 | -
RE0569C: RE0569 | Arachidyl coenzyme A + H+ + Malonyl CoA => 3-oxodocosanoyl-CoA(4-) + CO2 + CoA | cytosol | - | ELOVL4 or ELOVL6 or ELOVL5 or ELOVL2 | -
RE0570C: RE0570 | 3-oxodocosanoyl-CoA(4-) + H+ + NADPH <=> 3-hydroxydocosanoyl-CoA (4-) + NADP+ | cytosol | 1.1.1.330 | - | -
RE0571C: RE0571 | 3-hydroxydocosanoyl-CoA (4-) <=> Trans-docos-2-enoyl-CoA + H2O | cytosol | 4.2.1.134 | - | -
HMR_2210: Very-Long-Chain Enoyl Coenzyme A Reductase | Trans-docos-2-enoyl-CoA + H+ + NADPH => Docosanoyl Coenzyme A + NADP+ | cytosol | - | TECR or TECRL | -
HMR_2211: Very-Long-Chain 3-Oxoacyl Coenzyme A Synthase | Docosanoyl Coenzyme A + H+ + Malonyl CoA => 3-oxotetracosanoyl-CoA + CO2 + CoA | cytosol | - | ELOVL5 or ELOVL1 or ELOVL4 or ELOVL3 or ELOVL7 or ELOVL6 or ELOVL2 | -
RE0574C: RE0574 | 3-oxotetracosanoyl-CoA + H+ + NADPH <=> 3-hydroxytetracosanoyl-CoA(4-) + NADP+ | cytosol | 1.1.1.330 | - | -
RE0575C: RE0575 | 3-hydroxytetracosanoyl-CoA(4-) <=> Trans-tetracos-2-enoyl-CoA + H2O | cytosol | - | - | -
RE0576C_1: RE0576C | Trans-tetracos-2-enoyl-CoA + H+ + NADPH <=> NADP+ + Tetracosanoyl CoA n C240CoA | cytosol | - | - | -
HMR_2215: Very-Long-Chain 3-Oxoacyl Coenzyme A Synthase | H+ + Malonyl CoA + Tetracosanoyl CoA n C240CoA => 3 Oxohexacosyl CoA + CO2 + CoA | cytosol | - | ELOVL5 or ELOVL1 or ELOVL4 or ELOVL3 or ELOVL7 or ELOVL6 or ELOVL2 | -
HMR_2217: Very-Long-Chain 3-Oxoacyl Coenzyme A Reductase | 3 Oxohexacosyl CoA + H+ + NADPH => 3-Hydroxyhexacosanoyl Coenzyme A + NADP+ | cytosol | - | HSD17B12 | -
HMR_2218: Very-Long-Chain (3R)-3-Hydroxyacyl Coenzyme A Dehydratase | 3-Hydroxyhexacosanoyl Coenzyme A => (2E)-Hexacosenoyl Coenzyme A + H2O | cytosol | - | HACD3 or HIGD2A or HACD1 or HACD4 or HACD2 | -
HMR_2219: Very-Long-Chain Enoyl Coenzyme A Reductase | (2E)-Hexacosenoyl Coenzyme A + H+ + NADPH => Hexacosanoyl CoA n C260CoA + NADP+ | cytosol | - | TECR or TECRL | -
RE0579C_1: Palmitoyl Coenzyme A Hydrolase | H2O + Tetracosanoyl CoA n C240CoA <=> CoA + H+ + Lignoceric acid | cytosol | - | ACOT6 or ACOT1 or BAAT | -
RE0578C: Palmitoyl Coenzyme A Hydrolase | Docosanoyl Coenzyme A + H2O <=> CoA + Behenate, Docosanoate + H+ | cytosol | - | ACOT6 or ACOT1 or BAAT | -
RE0577C: Palmitoyl Coenzyme A Hydrolase | Arachidyl coenzyme A + H2O <=> Arachidic acid + CoA + H+ | cytosol | - | ACOT6 or ACOT1 or BAAT | -
HMR_2190: Very-Long-Chain 3-Oxoacyl Coenzyme A Synthase | H+ + Malonyl CoA + Palmitoyl-CoA (n-C16:0CoA) => 3-Oxooctadecanoyl-CoA + CO2 + CoA | cytosol | - | ELOVL5 or ELOVL1 or ELOVL4 or ELOVL3 or ELOVL7 or ELOVL6 or ELOVL2 | -
RE0581C: RE0581 | 3-Oxooctadecanoyl-CoA + H+ + NADPH <=> 3-hydroxyoctadecanoyl-CoA(4-) + NADP+ | cytosol | 1.1.1.330, 1.1.1.211 | - | -
HMR_2193: Very-Long-Chain (3R)-3-Hydroxyacyl Coenzyme A Dehydratase | 3-hydroxyoctadecanoyl-CoA(4-) => H2O + Trans-Octadec-2-enoyl-CoA | cytosol | - | HACD3 or HIGD2A or HACD1 or HACD4 or HACD2 | -
DESAT14_9: Desaturation of Myristic Acid to 9-Tetradecenoic Acid | H+ + NADH + O2 + Tetradecanoyl-CoA (n-C14:0CoA) => 2 H2O + NAD+ + Tetradecenoyl Coenzyme A (N-C14:1) | cytosol | - | FADS2 | -
HMR_2282: Stearoyl Coenzyme A 9-Desaturase | H+ + NADPH + O2 + Tetradecanoyl-CoA (n-C14:0CoA) => Cis-Myrist-7-Enoyl Coenzyme A + 2 H2O + NADP+ | cytosol | - | SCD or SCD5 | -
HMR_2284: Stearoyl Coenzyme A 9-Desaturase | H+ + NADPH + O2 + Tetradecanoyl-CoA (n-C14:0CoA) => 5Z-Tetradecenoyl Coenzyme A + 2 H2O + NADP+ | cytosol | - | SCD or SCD5 | -
HMR_2281: Stearoyl Coenzyme A 9-Desaturase | H+ + NADPH + O2 + Tetradecanoyl-CoA (n-C14:0CoA) => 9E-Tetradecenoyl Coenzyme A + 2 H2O + NADP+ | cytosol | - | SCD or SCD5 | -
HMR_0184: Butyrate Coenzyme A Ligase | Undecylic Acid + ATP + CoA => Undecanoyl Coenzyme A + AMP + Diphosphate | cytosol | - | ACSM3 or ACSM2B or ACSM1 or ACSM5 or ACSM2A or ACSM4 | -
HMR_0188: Long-Chain-Fatty-Acid Coenzyme A Ligase | ATP + CoA + Dodecanoate (n-C12:0) => AMP + Dodecanoyl-CoA (n-C12:0CoA) + Diphosphate | cytosol | - | ACSL4 or ACSBG1 or ACSL3 or ACSBG2 or SLC27A2 or ACSL1 or ACSL6 or ACSL5 | -
HMR_0200: Long-Chain-Fatty-Acid Coenzyme A Ligase | ATP + CoA + Tetradecenoate (n-C14:1) => 9E-Tetradecenoyl Coenzyme A + AMP + Diphosphate | cytosol | - | ACSL4 or ACSBG1 or ACSL3 or ACSBG2 or SLC27A2 or ACSL1 or ACSL6 or ACSL5 | -
HMR_0289: Long-Chain-Fatty-Acid Coenzyme A Ligase | 13Z-Eicosenoic Acid + ATP + CoA => 13Z-Eicosenoyl Coenzyme A + AMP + Diphosphate | cytosol | - | ACSL4 or ACSBG1 or ACSL3 or ACSBG2 or SLC27A2 or ACSL1 or ACSL6 or ACSL5 | -
FACOAL1812: Fatty-acid--CoA ligase | ATP + CoA + Vaccenic acid => AMP + Diphosphate + Vaccenyl coenzyme A | cytosol | - | ACSL4 or ACSBG1 or ACSL3 or ACSBG2 or SLC27A2 or ACSL1 or ACSL6 or ACSL5 | -
HMR_0267: Long-Chain-Fatty-Acid Coenzyme A Ligase | ATP + CoA + Elaidic acid => 9E-Octadecenoic Acid + AMP + Diphosphate | cytosol | - | ACSL4 or ACSBG1 or ACSL3 or ACSBG2 or SLC27A2 or ACSL1 or ACSL6 or ACSL5 | -
HMR_0305: Long-Chain-Fatty-Acid Coenzyme A Ligase | 5Z,8Z,11Z-Eicosatrienoic Acid + ATP + CoA => 5Z,8Z,11Z-Eicosatrienoyl Coenzyme A + AMP + H+ + Diphosphate | cytosol | - | ACSL4 or ACSBG1 or ACSL3 or ACSBG2 or SLC27A2 or ACSL1 or ACSL6 or ACSL5 | -
HMR_0271: Long-Chain-Fatty-Acid Coenzyme A Ligase | 7Z-Octadecenoic Acid + ATP + CoA => 13Z-Octadecenoyl Coenzyme A + AMP + Diphosphate | cytosol | - | ACSL4 or ACSBG1 or ACSL3 or ACSBG2 or SLC27A2 or ACSL1 or ACSL6 or ACSL5 | -
HMR_0393: Long-Chain-Fatty-Acid Coenzyme A Ligase | 12Z,15Z,18Z,21Z-Tetracosatetraenoic Acid + ATP + CoA => All-cis-12,15,18,21-tetracosatetraenoyl-CoA + AMP + Diphosphate | cytosol | - | ACSL4 or ACSBG1 or ACSL3 or ACSBG2 or SLC27A2 or ACSL1 or ACSL6 or ACSL5 | -
HMR_0345: Long-Chain-Fatty-Acid Coenzyme A Ligase | 17Z-Hexacosenoic Acid + ATP + CoA => 17Z-Hexacosenoyl Coenzyme A + AMP + Diphosphate | cytosol | - | ACSL4 or ACSBG1 or ACSL3 or ACSBG2 or SLC27A2 or ACSL1 or ACSL6 or ACSL5 | -
HMR_0381: Long-Chain-Fatty-Acid Coenzyme A Ligase | 11Z,14Z,17Z-Eicosatrienoic Acid + ATP + CoA => 11Z,14Z,17Z-Eicosatrienoyl Coenzyme A + AMP + Diphosphate | cytosol | - | ACSL4 or ACSBG1 or ACSL3 or ACSBG2 or SLC27A2 or ACSL1 or ACSL6 or ACSL5 | -
HMR_2540: Very-Long-Chain 3-Oxoacyl Coenzyme A Synthase | 11Z,14Z,17Z-Eicosatrienoyl Coenzyme A + H+ + Malonyl CoA => 3-Oxo-Docosa-13,16,19-All-Cis-Trienoyl Coenzyme A + CO2 + CoA | cytosol | - | ELOVL5 or ELOVL1 or ELOVL4 or ELOVL3 or ELOVL7 or ELOVL6 or ELOVL2 | -
HMR_2541: Very-Long-Chain 3-Oxoacyl Coenzyme A Reductase | 3-Oxo-Docosa-13,16,19-All-Cis-Trienoyl Coenzyme A + H+ + NADPH => 3(S)-Hydroxy-Docosa-13,16,19-All-Cis-Trienoyl Coenzyme A + NADP+ | cytosol | - | HSD17B12 | -
HMR_2542: Very-Long-Chain (3R)-3-Hydroxyacyl Coenzyme A Dehydratase | 3(S)-Hydroxy-Docosa-13,16,19-All-Cis-Trienoyl Coenzyme A => Trans,Cis,Cis,Cis-2,13,16,19-Docosatetraenoyl Coenzyme A + H2O | cytosol | - | HACD3 or HIGD2A or HACD1 or HACD4 or HACD2 | -
HMR_2543: Very-Long-Chain Enoyl Coenzyme A Reductase | Trans,Cis,Cis,Cis-2,13,16,19-Docosatetraenoyl Coenzyme A + H+ + NADPH => 13Z,16Z,19Z-Docosatrienoyl Coenzyme A + NADP+ | cytosol | - | TECR or TECRL | -
HMR_0429: Long-Chain-Fatty-Acid Coenzyme A Ligase | 11Z,14Z-Eicosadienoic Acid + ATP + CoA => Cis,cis-11,14-eicosadienoyl-CoA + AMP + Diphosphate | cytosol | - | ACSL4 or ACSBG1 or ACSL3 or ACSBG2 or SLC27A2 or ACSL1 or ACSL6 or ACSL5 | -
HMR_2433: Very-Long-Chain 3-Oxoacyl Coenzyme A Synthase | Cis,cis-11,14-eicosadienoyl-CoA + H+ + Malonyl CoA => 3-Oxodocasa-Cis,Cis-13,16-Dienoyl Coenzyme A + CO2 + CoA | cytosol | - | ELOVL5 or ELOVL1 or ELOVL4 or ELOVL3 or ELOVL7 or ELOVL6 or ELOVL2 | -
HMR_2434: Very-Long-Chain 3-Oxoacyl Coenzyme A Reductase | 3-Oxodocasa-Cis,Cis-13,16-Dienoyl Coenzyme A + H+ + NADPH => (3S)-Hydroxy-Docasa-Cis,Cis-13,16-Dienoyl Coenzyme A + NADP+ | cytosol | - | HSD17B12 | -
HMR_2435: Very-Long-Chain (3R)-3-Hydroxyacyl Coenzyme A Dehydratase | (3S)-Hydroxy-Docasa-Cis,Cis-13,16-Dienoyl Coenzyme A => Trans,Cis,Cis-2,13,16-Docasatrienoyl Coenzyme A + H2O | cytosol | - | HACD3 or HIGD2A or HACD1 or HACD4 or HACD2 | -
HMR_2436: Very-Long-Chain Enoyl Coenzyme A Reductase | Trans,Cis,Cis-2,13,16-Docasatrienoyl Coenzyme A + H+ + NADPH => 13Z,16Z-Docosadienoyl Coenzyme A + NADP+ | cytosol | - | TECR or TECRL | -
HMR_0433: Long-Chain-Fatty-Acid Coenzyme A Ligase | 13Z,16Z-Docosadienoic Acid + ATP + CoA => 13Z,16Z-Docosadienoyl Coenzyme A + AMP + Diphosphate | cytosol | - | ACSL4 or ACSBG1 or ACSL3 or ACSBG2 or SLC27A2 or ACSL1 or ACSL6 or ACSL5 | -
HMR_0437: Long-Chain-Fatty-Acid Coenzyme A Ligase | 10Z,13Z,16Z-Docosatriynoic Acid + ATP + CoA => Cis,cis,cis-10,13,16-docosatrienoyl-CoA + AMP + Diphosphate | cytosol | - | ACSL4 or ACSBG1 or ACSL3 or ACSBG2 or SLC27A2 or ACSL1 or ACSL6 or ACSL5 | -
HMR_2289: Stearoyl Coenzyme A 9-Desaturase | H+ + Heptadecanoyl coa + NADPH + O2 => 9Z-Heptadecenoyl Coenzyme A + 2 H2O + NADP+ | cytosol | - | SCD or SCD5 | -
HMR_2560: HMR 2560 | 15(R)-HEPE + H2O <=> 15(R)-hydroperoxy-EPE + 2 H+ | cytosol | - | - | -
HMR_2558: HMR 2558 | 15(R)-hydroperoxy-EPE + 2 H+ => 15-Hydroperoxyeicosatetraenoic acid | cytosol | - | - | -
HMR_2581: Prostaglandin-Endoperoxide Synthase | H+ + NADPH + 2 O2 + Timnodonic acid C20:5, n-3 => PGH3 + H2O + NADP+ | cytosol | - | PTGS2 or PTGS1 or TBCB | -
HMR_2368: Linoleoyl Coenzyme A, Ferrocytochrome B5:Oxygen Oxidoreductase (6, 7 Cis-Dehydrogenating) | H+ + Linoleic coenzyme A + NADPH + O2 => 2 H2O + Gamma-linolenoyl-CoA + NADP+ | cytosol | - | FADS2 or FADS1 or FADS3 | -
FAEL183: Fatty-acyl-CoA elongation (n-C18:3CoA) | 5 H+ + Gamma-linolenoyl-CoA + Malonyl CoA + 4 NADPH + O2 => CO2 + CoA + Dihomo-gamma-linolenyl coenzyme A + 3 H2O + 4 NADP+ | cytosol | - | ELOVL4 or ELOVL6 or ELOVL5 or ELOVL2 | -